Pathway figure: Metabolic reconstruction for Candidatus Iainarchaeum andersonii genome
Paper: Insights into the metabolism, lifestyle and putative evolutionary history of the novel archaeal phylum ‘Diapherotrites'. Noha H Youssef, et al. ISME J. 2015 Feb;9(2):447-460. PMC4303637, F1
Automatic matches of the figure's words to Homo sapiens gene names (unchecked): AMH, MSC, CIC, FES

Caption: Metabolic reconstruction for Candidatus Iainarchaeum andersonii genome. Double lines surrounding the cell depict cell membrane. Possible catabolic ATP-producing pathways are shown in light blue boxes, and sites of ATP production are shown in red. Potential substrates are shown in boxes, and include the amino acids alanine, valine and aspartate, the 5C-sugar ribose and polyhydroxybutyrate. AcAc, acetoacetate; AcAc-CoA, acetoacetyl-CoA; Fdx, ferredoxin; 3-OHBut, 3-hydroxybutyrate. Electron transport chain components are shown in yellow. ATPase, V-type ATPase pump; CoxII, cytochrome oxidase subunit II; DsbD, disulfide bond oxidoreductase D; PlC, plastocyanin; PPase, inorganic pyrophosphatase; Thrdx, thioredoxin; Thrdx red, thioredoxin reductase. NADPH could potentially act as the electron donor to the ETC. Possible sites of NADPH production in the cell include mercuric reductase enzyme (Mer Red). All predicted transporters with known functions are shown. (1) Secretory pathways: components of the Sec pathway are shown in green, whereas components of type IV pili assembly are shown in orange. (2) Transporters: exporters are shown in gray including secondary antiporters, ABC transporters, STT3 the oligosaccharide exporter, whereas importers are shown in red including the facilitated transporters AmhT and CorA, the channels of MscS, MscL and ClC families, ABC transport systems for thiamine and sulfonate/nitrate/bicarbonate as well as ferrous iron transporters FeoB and Ftr1 for Fe-S assembly. AmhT, for ammonium; ClC, chloride channel families; CorA, for cobalt; MscL, large mechanosensitive; MscS, small mechanosensitive. Peptidases are shown in purple.
